EC 2.5.1.61: hydroxymethylbilane synthase (BRENDA) (part 2 of 3)
Reaction: 4 porphobilinogen + H2O = Hydroxymethylbilane + 4 NH3

Jordan, P.M; Warren, M.J.; Mgbeje, B.I.A.; Wood, S.P.; Cooper, J.B.; Louie, G.; Brownlie, P.; Lambert, R.; Blundell, T.L. Crystallization and preliminary X-ray investigation of Escherichia coli porphobilinogen deaminase. (1992), J. Mol. Biol., 224, 269-271.
Organisms: Escherichia coli
Natural substrates and products: porphobilinogen -> ?
Substrates and products: 4 porphobilinogen -> uroporphyrinogen III + 4 NH3 (in the presence of uroporphyrinogen III cosynthase, EC 4.2.1.75); 4 porphobilinogen + H2O -> hydroxylmethylbilane + 4 NH3
Subunits: monomer (1 * 34000, calculation from crystal structure, asymmetric unit)
Molecular weight: 34000 Da (1 * 34000, calculation from crystal structure, asymmetric unit)
Names used: porphobilinogen deaminase

Meissner, P.; Adams, P.; Kirsch, R. Allosteric inhibition of human lymphoblast and purified porphobilinogen deaminase by protoporphyrinogen and coproporphyrinogen (1993), J. Clin. Invest., 91, 1436-1444.
Organisms: Homo sapiens
Natural substrates and products: porphobilinogen -> ?
Substrates and products: 4 porphobilinogen -> uroporphyrinogen III + 4 NH3 (in the presence of uroporphyrinogen III cosynthase, EC 4.2.1.75); 4 porphobilinogen + H2O -> hydroxylmethylbilane + 4 NH3
Inhibitors (-): Coproporphyrinogen; protoporphyrinogen (inhibits both erythroid and lymphoblast forms of the enzyme)
KM: 0.0081 mM for porphobilinogen (lymphoblast enzyme from control subjects)
Specific activity: enzyme activity in lymphoblasts from variegate porphyria subjects
Source tissue: lymphoblast (variegate porphyria lymphoblasts)
Subunits: monomer (1 * 41200, SDS-PAGE, erythrocyte enzyme)
Molecular weight: 41200 Da (1 * 41200, SDS-PAGE, erythrocyte enzyme)
Names used: PBG-deaminase; uroporphyrinogen I synthetase

Haedener, A.; Matzinger, P.K.; Malashkevich, V.N.; Louie, G.V.; Wood, S.P.; Oliver, P.; Alefounder, P.R.; Pitt, A.R.; Abell, C.; Battersby, A.R. Purification, characterization, crystallisation and X-ray analysis of selenomethionine-labelled hydroxymethylbilane synthase from Escherichia coli (1993), Eur. J. Biochem., 211, 615-624.
Organisms: Escherichia coli
Protein: K12, mutant PO1562
Natural substrates and products: porphobilinogen -> ?
Substrates and products: 4 porphobilinogen -> uroporphyrinogen III + 4 NH3 (in the presence of uroporphyrinogen III cosynthase, EC 4.2.1.75); 4 porphobilinogen + H2O -> hydroxylmethylbilane + 4 NH3
Variants: all, six, methionine residues are replaced by SeMet
Subunits: monomer (1 * 34268, calculation from sequence of amino acid)
Molecular weight: 34268 Da (1 * 34268, calculation from sequence of amino acid)
pH optimum: 7.4 (SeMet-labelled enzyme)
Crystal structure: SeMet-labelled enzyme
Cloning: SeMet-labelled enzyme
Purification: SeMet-labelled enzyme, i.e. [SeMet] HMBS, and wild-type enzyme
Names used: HMBS

Araujo, L.S.; Lombardo, M.E.; Batlle, A.M.D.C. Inhibition of porphobilinogenase by porphyrins in Saccharomyces cerevisiae (1994), Int. J. Biochem., 26, 1377-1381.
Organisms: Saccharomyces cerevisiae
Protein: wild-type D273-10B, mutant B231
Natural substrates and products: porphobilinogen -> ?
Substrates and products: 4 porphobilinogen -> uroporphyrinogen III + 4 NH3 (in the presence of uroporphyrinogen III cosynthase, EC 4.2.1.75); 4 porphobilinogen + H2O -> hydroxylmethylbilane + 4 NH3
KM: 0.012 mM for porphobilinogen (wild type D273-10B); 0.0195 mM for porphobilinogen (mutant B231)
Specific activity: porphobilinogenase system
Names used: PBG-D; PBG-deaminase

Juknat, A.A.; Doernemann, D.; Senger, H. Purification and kinetic studies on a porphobilinogen deaminase from the unicellular green alga Scenedesmus obliquus (1994), Planta, 193, 123-130.
Organisms: Cereibacter sphaeroides, Chlorella regularis, Escherichia coli, Euglena gracilis, Homo sapiens, Rattus norvegicus, Saccharomyces cerevisiae, Pisum sativum, Spinacia oleracea, Tetradesmus obliquus
Protein: pea [Pisum sativum]; spinach [Spinacia oleracea]; wild-type D3, Sammlung von Algenkulturen, Pflanzenphysiologisches Institiut Universitt Gttingen, Germany [Tetradesmus obliquus]
Natural substrates and products: porphobilinogen -> ? [Tetradesmus obliquus, Escherichia coli, Homo sapiens, Rattus norvegicus, Saccharomyces cerevisiae, Euglena gracilis, Cereibacter sphaeroides, Spinacia oleracea, Pisum sativum, Chlorella regularis]
Substrates and products: 4 porphobilinogen -> uroporphyrinogen III + 4 NH3 (in the presence of uroporphyrinogen III cosynthase, EC 4.2.1.75) [Tetradesmus obliquus, Escherichia coli, Homo sapiens, Rattus norvegicus, Saccharomyces cerevisiae, Euglena gracilis, Cereibacter sphaeroides, Spinacia oleracea, Pisum sativum, Chlorella regularis]; 4 porphobilinogen + H2O -> hydroxylmethylbilane + 4 NH3 [Tetradesmus obliquus, Escherichia coli, Homo sapiens, Rattus norvegicus, Saccharomyces cerevisiae, Euglena gracilis, Cereibacter sphaeroides, Spinacia oleracea, Pisum sativum, Chlorella regularis]
KM: 0.079 mM for porphobilinogen (37°C, pH 7.4) [Tetradesmus obliquus]
Specific activity: 0.113 µmol/min/mg (at pH 7.4) [Tetradesmus obliquus]
Molecular weight: 33000 Da (gel filtration) [Tetradesmus obliquus]
pH optimum: 6.9 [Tetradesmus obliquus]
pH range: 6.3-7.5 (pH 6.3 and pH 7.5: 85% of maximal activity) [Tetradesmus obliquus]
Names used: PBG-D [Tetradesmus obliquus, Rattus norvegicus, Saccharomyces cerevisiae]; porphobilinogen deaminase [Tetradesmus obliquus, Escherichia coli, Homo sapiens, Rattus norvegicus, Euglena gracilis, Cereibacter sphaeroides, Pisum sativum]

Jones, R.M.; Jordan, P.M. Purification and properties of porphobilinogen deaminase from Arabidopsis thaliana (1994), Biochem. J., 299, 895-902.
Organisms: Arabidopsis thaliana
Protein: Columbia
Natural substrates and products: porphobilinogen -> ?
Substrates and products: 4 porphobilinogen -> uroporphyrinogen III + 4 NH3 (in the presence of uroporphyrinogen III cosynthase, EC 4.2.1.75); 4 porphobilinogen + H2O -> hydroxylmethylbilane + 4 NH3 (product: 1-hydroxymethylbilane, highly unstable)
Inhibitors (-): 2-bromoporphobilinogen; Ag2+ (1 mM AgCl2, 90% inhibition); Cd2+ (0.1 mM CdCl2, 55% inhibition); Co2+ (0.1 mM CoCl2, 95% inhibition); Cu2+ (1 mM CuSO4, 66% inhibition); Hg2+ (0.1 mm HgCl2, 76% inhibition); hydroxylamine; K+ (at high concentrations); Na+ (at high concentrations); NH4+; Zn2+ (1 mM ZnCl2, 78% inhibition)
KM: 0.017 mM for porphobilinogen
Specific activity: 0.073 µmol/min/mg
Source tissue: leaf
Subunits: monomer (1 * 35000, SDS-PAGE)
Molecular weight: 31000 Da (gel filtration); 35000 Da (1 * 35000, SDS-PAGE)
pH optimum: 7.7-8.5; 8
pH range: 6-10 (pH 6.0: about 15% of maximal activity, pH 10.0: 25% of maximal activity)
Thermal stability: 70 °C (10 min, heat-stable up to 70°C); 80 °C (10 min, 40% loss of activity)
Names used: porphobilinogen deaminase

Cardalda, C.A.; Juknat, A.A.; Princ, F.G.; Batlle, A. Rat harderian gland porphobilinogen deaminase: characterization studies and regulatory action of protoporphyrin IX (1997), Arch. Biochem. Biophys., 347, 69-77.
Organisms: Rattus norvegicus
Protein: male Chbb Thom rat
Natural substrates and products: porphobilinogen -> ?
Substrates and products: 4 porphobilinogen -> uroporphyrinogen III + 4 NH3 (in the presence of uroporphyrinogen III cosynthase, EC 4.2.1.75); 4 porphobilinogen + H2O -> hydroxylmethylbilane + 4 NH3
Inhibitors (-): 5,5'-dithiobis(2-nitrobenzoic acid) (5 mM, pH 8.0, 50% inhibition); N-ethylmaleimide (5 mM, pH 8.0, 70% inhibition); protoporphyrin IX (enzyme activity decreases with increasing concentrations, reaching a 33% inhibition at the vivo concentration of porphyrin, 0.00185 mM, and 0.014 mM porphobilinogen)
KM: 0.0011 mM for porphobilinogen (37°C, pH 8.0)
Source tissue: harderian gland
Molecular weight: 38000 Da (gel filtration)
pH optimum: 8-8.2
pH range: 6-10.6 (no activity below pH 6.0 and above pH 10.6)
Temperature optimum: 60 °C (maximal activity)
Thermal stability: 70 °C (10 min, heat-stable up to 70°C)
Names used: PBG-D; porphobilinogen deaminase

Shoolingin-Jordan, P.M.; Al-Dbass, A.; McNeill, L.A.; Sarwar, M.; Butler, D. Human porphobilinogen deaminase mutations in the investigation of the mechanism of dipyrromethane cofactor assembly and tetrapyrrole formation (2003), Biochem. Soc. Trans., 31, 731-735.
Organisms: Homo sapiens
Reaction and mechanism: 4 porphobilinogen + H2O = hydroxymethylbilane + 4 NH3 (catalytic cycle, cofactor assembly and tetrapyrrole chain polymerization mechanism, C261 is involved, residues D99 and R167 are essential for activity, overview)
Natural substrates and products: 4 porphobilinogen + H2O -> 1-hydroxymethylbilane + 4 NH3 (third reaction step in heme biosynthesis pathway); mutations of the residues R167, R173, R149, and D99 of the enzyme cause acute intermittent porphyria, overview
Substrates and products: 4 porphobilinogen + H2O -> hydroxymethylbilane + 4 NH3 (polymerization of 4 pyrrole molecules to a linear tetrapyrrole; product: i.e. pre-uroporphyrinogen, highly unstable compound)
Cofactors: dipyrromethane (cofactor assembly mechanism, R149 and R173 are important, cofactor is produced from the apo-enzyme with pre-uroporphyrinogen)
Variants: D99G (site-directed mutagenesis, inactive holo-enzyme mutant existing as a complex with 2 substrate molecules covalently bound to the dipyrromethane cofactor); the mutations of the enzyme cause acute intermittent porphyria; R149Q (site-directed mutagenesis, inactive apo-enzyme which is unable to assemble with the dipyrromethane cofactor, the mutant enzyme is unstable and heat-labile); R167Q (site-directed mutagenesis, mutation of active site residue, highly reduced activity compared to the wild-type enzyme, formation of stable enzyme-intermediate complexes); R173Q (site-directed mutagenesis, highly reduced activity compared to the wild-type enzyme, the major part of the enzyme exists as apo-enzyme without assembled dipyrromethane cofactor)
Cloning: expression of wild-type and mutants in Escherichia coli strain BL21
Names used: formerly EC 4.3.1.8; porphobilinogen deaminase

Schneider-Yin, X.; Hergersberg, M.; Schuurmans, M.M.; Gregor, A.; Minder, E.I. Mutation hotspots in the human porphobilinogen deaminase gene: recurrent mutations G111R and R173Q occurring at CpG motifs (2004), J. Inherit. Metab. Dis., 27, 625-631.
Organisms: Homo sapiens
Natural substrates and products: 4 porphobilinogen + H2O -> 1-hydroxymethylbilane + 4 NH3 (third reaction step in heme biosynthesis pathway); recurrent mutations G111R and R173Q occurring at CpG motifs of the enzyme cause acute intermittent porphyria AIP, a disorder of the heme biosynthetic pathway, oerview
Substrates and products: 4 porphobilinogen + H2O -> 1-hydroxymethylbilane + 4 NH3 (polymerization of 4 pyrrole molecules to a linear tetrapyrrole; product: i.e. pre-uroporphyrinogen, highly unstable compound)
Variants: analysis of naturally occurring mutations causing acute intermittent porphyria, e.g. recurrent mutations G111R and R173Q occurring at CpG motifs from different patients, countries of origin, overview, haplotype analysis, polymorphism analysis, microsatellite marker analysis, oerview
Cloning: cloning and sequencing of naturally occurring mutants G11R and R173Q
Names used: formerly EC 4.3.1.8; PBG deaminase; PBGD; porphobilinogen deaminase

Gruenberg-Etkovitz, N.; Greenbaum, L.; Grinblat, B.; Malik, Z. Proteasomal degradation regulates expression of porphobilinogen deaminase (PBGD) mutants of acute intermittent porphyria (2006), Biochim. Biophys. Acta, 1762, 819-827.
Organisms: Homo sapiens
Natural substrates and products: 4 porphobilinogen + H2O -> hydroxymethylbilane + 4 NH3 (enzyme defects are involved in acute intermittent porphyria, AIP, a neuropathic disease)
Substrates and products: 4 porphobilinogen + H2O -> hydroxymethylbilane + 4 NH3
Specific activity: activity of recombinant wild-type and mutant enzymes in transfected SH-SY5Y neuroblastoma cells, overview
Localisation: cytosol; nucleus
Source tissue: brain
Variants: 887insA (site-directed mutagenesis, the mutant shows reduced expression and subcellular distribution compared to the wild-type enzyme); G748A (site-directed mutagenesis, the mutant shows reduced expression and subcellular distribution compared to the wild-type enzyme); G748C (site-directed mutagenesis, the mutant shows reduced expression and subcellular distribution compared to the wild-type enzyme)
pH optimum: 8.2 (assay at)
Cloning: expression of wild-type and mutant enzymes in SH-SY5Y neuroblastoma cells, expression analysis
Names used: PBGD; porphobilinogen deaminase

Sardh, E.; Rejkjaer, L.; Andersson, D.E.; Harper, P. Safety, pharmacokinetics and pharmocodynamics of recombinant human porphobilinogen deaminase in healthy subjects and asymptomatic carriers of the acute intermittent porphyria gene who have increased porphyrin precursor excretion (2007), Clin. Pharmacokinet., 46, 335-349.
Organisms: Homo sapiens
Natural substrates and products: 4 porphobilinogen + H2O -> hydroxymethylbilane + 4 NH3 (third step in the heme biosynthetic pathway, enzyme defects are involved in acute intermittent porphyria, AIP, an autosomal dominant disorder characterised by acute, potentially life-threatening neurological attacks that are precipitated by various drugs, reproductive hormones and other factors); safety, pharmacokinetics and pharmacodynamics of recombinant human porphobilinogen deaminase P 9808, administered to healthy subjects and asymptomatic porphobilinogen deaminase-deficient subjects with high concentrations of porphobilinogen, the substrate of porphobilinogen deaminase for investigation and establishing of an alternative therapy of acute intermittent porphyria, AIP, method, overview
Substrates and products: 4 porphobilinogen + H2O -> hydroxymethylbilane + 4 NH3
Application: pharmacology (safety, pharmacokinetics and pharmacodynamics of recombinant human porphobilinogen deaminase P 9808, administered to healthy subjects and asymptomatic porphobilinogen deaminase-deficient subjects with high concentrations of porphobilinogen, the substrate of porphobilinogen deaminase for investigation and establishing of an alternative therapy of acute intermittent porphyria, AIP, overview)
Names used: porphobilinogen deaminase

Poblete-Gutierrez, P.; Wiederholt, T.; Martinez-Mir, A.; Merk, H.F.; Connor, J.M.; Christiano, A.M.; Frank, J. Demystification of Chester porphyria: a nonsense mutation in the porphobilinogen deaminase gene (2006), Physiol. Res., 55 Suppl 2, S137-S144.
Organisms: Homo sapiens
Protein: HMBS (P08397)
Natural substrates and products: 4 porphobilinogen + H2O -> hydroxymethylbilane + 4 NH3 (the enzyme is important in heme biosynthesis, a nonsense mutation in the porphobilinogen deaminase gene causes chester porphyria, existence of dual porphyrias with two enzymes of heme biosynthesis being deficient simultaneously, overview)
Substrates and products: 4 porphobilinogen + H2O -> hydroxymethylbilane + 4 NH3
Variants: R149X (identification of a nonsense mutation in the PBGD gene on chromosome 11q23.3, which harbors the mutations causing acute intermittent porphyria, as the underlying genetic defect in Chester porphyria, phenotype, overview)
Cloning: localization of the porphobilinogen deaminase gene on chromosome 11q23.3
Names used: PBGD; porphobilinogen deaminase

Ulbrichova, D.; Flachsova, E.; Hrdinka, M.; Saligova, J.; Bazar, J.; Raman, C.S.; Martasek, P. De Novo mutation found in the porphobilinogen deaminase gene in Slovak acute intermittent porphyria patient: molecular biochemical study (2006), Physiol. Res., 55 Suppl 2, S145-S154.
Organisms: Homo sapiens
Natural substrates and products: 4 porphobilinogen + H2O -> hydroxymethylbilane + 4 NH3 (the enzyme is important in heme biosynthesis, a nonsense mutation in the porphobilinogen deaminase gene causes acute intermittent porphyria, AIP, overview, eight enzymes are involved in the heme synthesis and defects in seven of them cause porphyria, overview)
Substrates and products: 4 porphobilinogen + H2O -> hydroxymethylbilane + 4 NH3
Specific activity: 0.000039 µmol/min/mg (purified recombinant GST-tagged mutant enzyme); 0.022 µmol/min/mg (purified recombinant GST-tagged wild-type enzyme)
Source tissue: nervous system
Variants: identification of a mutation in the porphobilinogen deaminase gene in a Slovak acute intermittent porphyria patient, phenotype, the recombinantly expressed mutant enzyme shows 0.18% of wild-type activity, overview
Subunits: x * 68000, GST-tagged recombinant enzyme, SDS-PAGE, x * 42000, detagged recombinant enzyme, SDS-PAGE; three-dimensional enzyme structure, computer-based structural modeling, overview
Molecular weight: 42000 Da (x * 68000, GST-tagged recombinant enzyme, SDS-PAGE, x * 42000, detagged recombinant enzyme, SDS-PAGE); 68000 Da (x * 68000, GST-tagged recombinant enzyme, SDS-PAGE, x * 42000, detagged recombinant enzyme, SDS-PAGE)
pH optimum: 8.2 (assay at)
Temperature optimum: 37 °C (assay at)
Cloning: PBGD gene, DNA and amino acid sequence determination and analysis, expression of GST-tagged wild-type and mutant enzymes in Escherichia coli BL21 (DE3)
Purification: recombinant GST-tagged wild-type and mutant enzymes from Escherichia coli BL21 (DE3) by glutathione affinity chromatography, the GST-tag is cleaved off
Names used: PBGD; porphobilinogen deaminase

Brons-Poulsen, J.; Christiansen, L.; Petersen, N.E.; Horder, M.; Kristiansen, K. Characterization of two isoalleles and three mutations in both isoforms of purified recombinant human porphobilinogen deaminase (2005), Scand. J. Clin. Lab. Invest., 65, 93-105.
Organisms: Homo sapiens
Natural substrates and products: 4 porphobilinogen + H2O -> hydroxymethylbilane + 4 NH3 (enzyme defects are involved in acute intermittent porphyria, AIP)
Substrates and products: 4 porphobilinogen + H2O -> hydroxymethylbilane + 4 NH3
KM: no differences in kinetics for the housekeeping and the erythroid enzyme form, overview; 0.007 mM for porphobilinogen (genetic variant isozyme E210); 0.009 mM for porphobilinogen (genetic variant isozyme K210)
Variants: mutations involved in acute intermittent porphyria, AIP, lead to an inactivation of the mutant enzyme, the mutations influence the structure and function of the enzyme
Cloning: the enzyme is expressed into a housekeeping or an erythroid form as a result of differential promoter usage and splicing, three pairs of isoallelic forms, expression of two of the isoallelic forms, K210 and E210, with mutations involved in acute intermittent porphyria, AIP, in Escherichia coli as GST fusion proteins
Purification: recombinant GST-tagged isoallelic forms K210 and E210 mutants from Escherichia coli to homogeneity
Names used: PBG-D; porphobilinogen deaminase

Wang, Y.; Scott, C.R.; Gelb, M.H.; Turecek, F. Direct assay of enzymes in heme biosynthesis for the detection of porphyrias by tandem mass spectrometry. Porphobilinogen deaminase (2008), Anal. Chem., 80, 2606-2611.
Organisms: Homo sapiens
Protein: HMBS (P08397)
Substrates and products: 4 porphobilinogen + H2O -> hydroxylmethylbilane + 4 NH3
KM: 0.0112 mM for porphobilinogen (in 100 mM Tris-HCl, pH 8.2, at 37°C)
Source tissue: erythrocyte
Names used: PBGD; porphobilinogen deaminase

Yang, C.C.; Kuo, H.C.; You, H.L.; Wang, J.; Huang, C.C.; Liu, C.Y.; Lan, M.Y.; Stephenson, D.A.; Lee, M.J. HMBS mutations in Chinese patients with acute intermittent porphyria (2008), Ann. Hum. Genet., 72, 683-686.
Organisms: Homo sapiens
Substrates and products: 4 porphobilinogen + H2O -> hydroxylmethylbilane + 4 NH3
Source tissue: leukocyte
Application: medicine (acute intermittent porphyria is caused by partial deficiency of hydroxymethylbilane synthase affecting heme biosynthesis)
Names used: HMBS

Li, N.; Chu, X.; Wu, L.; Liu, X.; Li, D. Functional studies of rat hydroxymethylbilane synthase (2008), Bioorg. Chem., 36, 241-251.
Organisms: Rattus norvegicus
Protein: Hmbs (P19356)
Substrates and products: 4 porphobilinogen + H2O -> hydroxylmethylbilane + 4 NH3
Cofactors: dipyrromethane
KM: 0.016 mM for porphobilinogen (wild type enzyme, at 37°C in Tris-HCl buffer (100 mM, pH 8.0, containing 0.15 mg/ml BSA)); 0.066 mM for porphobilinogen (mutant enzyme E63A, at 37°C in Tris-HCl buffer (100 mM, pH 8.0, containing 0.15 mg/ml BSA)); 0.24 mM for porphobilinogen (mutant enzyme E63A, at 37°C in Tris-HCl buffer (100 mM, pH 8.0, containing 0.15 mg/ml BSA))
Specific activity: 0.001 µmol/min/mg (mutant enzyme D44A, at 37°C)
Source tissue: liver
Variants: D44A (specific activity is only about 2% of that of the wild type enzyme); E63A (reduced activity); H78L (reduced activity); Q200L (mutant lacks the dipyrromethane cofactor and completely loses the catalytic activity)
pH optimum: 8
pH range: 6-9
Thermal stability: 60 °C (only a little loss of activity is found even after 1 h preincubation at 60°C)
Storage: -80°C, 50 mM Tris buffer, pH 7.5, 5% glycerol, and 5 mM beta-mercaptoethanol, 1 year, remains stable; 4°C, 50 mM Tris buffer, pH 7.5, 5% glycerol, and 5 mM beta-mercaptoethanol, 1 week, without significant change of activity
Cloning: expressed in Escherichia coli strain BL21(DE3)
Purification: Hi-Trap chelating metal affinity column chromatography
Names used: EC 4.3.1.8 (formerly); HMB synthase; PBG deaminase; porphobilinogen deaminase

Nagaraj, V.A.; Arumugam, R.; Gopalakrishnan, B.; Jyothsna, Y.S.; Rangarajan, P.N.; Padmanaban, G. Unique properties of Plasmodium falciparum porphobilinogen deaminase (2008), J. Biol. Chem., 283, 437-444.
Organisms: Plasmodium falciparum
Protein: HemC (A8CBH8)
Substrates and products: 4 porphobilinogen -> uroporphyrinogen III + 4 NH3
KM: 1.3 mM for porphobilinogen (recombinant wild type enzyme, 50 mM Tris, pH 7.5 containing 40 mM KCl, 0.8% Triton, 8% glycerol, and 2 mM beta-mercaptoethanol, at 37°C)
Localisation: apicoplast; membrane
Variants: L116K (the specific activity of this recombinant mutant enzyme is 5fold higher than that of the recombinant wild type enzyme, catalyzes the formation of uroporphyrinogen I in addition to uroporphyrinogen III)
Molecular weight: 43000 Da (the purified protein appears as a doublet on SDS gel and the faint upper 45 kDa band may be because of the presence of the uncleaved periplasmic localization signal); 45000 Da (the purified protein appears as a doublet on SDS gel and the faint upper 45 kDa band may be because of the presence of the uncleaved periplasmic localization signal)
pH range: 7.1-7.5
Temperature optimum: 65 °C
Thermal stability: 37-80 °C (the enzyme loses very little activity even when heated to 80°C and then assayed at 37°C)
Cloning: expressed in Escherichia coli
Purification: Ni2+-NTA resin chromatography
Names used: PBGD; porphobilinogen deaminase

Schneider-Yin, X.; Ulbrichova, D.; Mamet, R.; Martasek, P.; Marohnic, C.C.; Goren, A.; Minder, E.I.; Schoenfeld, N. Characterization of two missense variants in the hydroxymethylbilane synthase gene in the Israeli population, which differ in their associations with acute intermittent porphyria (2008), Mol. Genet. Metab., 94, 343-346.
Organisms: Homo sapiens
Substrates and products: 4 porphobilinogen + H2O -> hydroxylmethylbilane + 4 NH3
KM: 0.0042 mM for porphobilinogen (wild type enzyme, in 50 mM Tris, 0.1% BSA, 0.1% Triton, pH 8.2, at 37°C); 0.0066 mM for porphobilinogen (mutant enzyme T59I, in 50 mM Tris, 0.1% BSA, 0.1% Triton, pH 7.8, at 37°C); 0.07 mM for porphobilinogen (mutant enzyme V215M, in 50 mM Tris, 0.1% BSA, 0.1% Triton, pH 8.0, at 37°C)
Source tissue: blood
Variants: T59I (80.6% residual activity compared to the wild type enzyme); V215M (19.4% residual activity compared to the wild type enzyme)
pH optimum: 7.8 (mutant enzyme T59I); 8 (mutant enzyme V215M); 8.2 (wild type enzyme)
Cloning: expressed in Escherichia coli BL21 cells
Purification: glutathione Sepharose 4B column chromatography
Names used: EC 4.3.1.8 (formerly); HMBS

Lobo, S.A.; Brindley, A.; Warren, M.J.; Saraiva, L.M. Functional characterization of the early steps of tetrapyrrole biosynthesis and modification in Desulfovibrio vulgaris Hildenborough (2009), Biochem. J., 420, 317-325.
Organisms: Desulfovibrio vulgaris
Protein: sulfate-reducing bacterium
Natural substrates and products: 4 porphobilinogen + H2O -> hydroxymethylbilane + 4 NH3
Cofactors: dipyrromethane (in active site as shown by using Ehrlich's reagent)
KM: 0.214 mM for porphobilinogen (50 mM Tris-HCl, pH 8.0, 25°C)
Specific activity: linked assay with HemB, CobA/HemD enzymes in 50 mM Tris-HCl, pH 8.0, 2 hours at 25°C produces precorrin-2 from the substrate aminolaevulinic acid; 0.333 µmol/min/mg (200 nM porphobilinogen, 50 mM Tris-HCl, pH 8.0, 25°C)
Molecular weight: 38000 Da (SDS-PAGE)
Cloning: PCR-amplification, expression in Escherichia coli BL21Gold(DE3)(pLysS) with plasmid pET-14b(+)hemC
Purification: cells harvested and resuspended in 20 mM Tris-HCl buffer, pH 8.0 containing 500 mM NaCl and 10 mM imidazole, cells are lysed by sonication and centrifuged, applied to NiCl2 Sepahrose resin and eluted with buffer and 500 mM imidazole, pooled, concentrated by ultra centrifugation (10 kDa), buffer exchanged with 50 mM Tris-HCl, pH 8.0, with a PD10 column
Names used: HemC; PBG deaminase; porphobilinogen deaminase

Clavero, S.; Bishop, D.F.; Haskins, M.E.; Giger, U.; Kauppinen, R.; Desnick, R.J. Feline acute intermittent porphyria: a phenocopy masquerading as an erythropoietic porphyria due to dominant and recessive hydroxymethylbilane synthase mutations (2010), Hum. Mol. Genet., 19, 584-596.
Organisms: Felis catus
Protein: HMBS (D3W810), HMBS (D3W811), HMBS (D3W812) (HMBS (D3W810): wild type siblings of mutant cats or unrelated wild type cats, porphyric mutant cats type Saskatchewan (c.189dupT = trunkated (premature stop codon 65) L64S), type Massachusetts (c842_844delGAG = delGly281), type Missouris (c.445C>T = R149W), type OregonAR (c250G>A = A84T); HMBS (D3W811): wild type siblings of mutant cats or unrelated wild type cats, porphyric mutant cats type Saskatchewan (c.189dupT = trunkated (premature stop codon 65) L64S), type Massachusetts (c842_844delGAG = delGly281), type Missouris (c.445C>T = R149W), type OregonAR (c250G>A = A84T); HMBS (D3W812): wild type siblings of mutant cats or unrelated wild type cats, porphyric mutant cats type Saskatchewan (c.189dupT = trunkated (premature stop codon 65) L64S), type Massachusetts (c842_844delGAG = delGly281), type Missouris (c.445C>T = R149W), type OregonAR (c250G>A = A84T))
Natural substrates and products: 4 porphobilinogen + H2O -> hydroxymethylbilane + 4 NH3
Function: malfunction (half-maximal activity of the enzyme causes acute intermittent porphyria due to an error of heme biosynthesis)
Source tissue: erythrocyte; liver; spleen
Variants: A84T (type OregonAR (c250G>A), autosomal recessive, therefore phenotype is homozygous, about 35% wild type activity); L64S (c.189dupT mutant type Saskatchewan with duplication that leads to a frameshift and thus to a trunkated enzyme due to a premature stop codon 65 and the exchange L64S, autosomal dominant); 4 distinct mutations cause acute intermittent porphyria in cats, mutant phenotype has brownish discolored teeth and brownish urine, both fluorescent under UV light, accumulation of substrates, mutations affect housekeeping and erythroid-specific isozymes in the same way; 4 distinct mutations cause acute intermittent porphyria in cats, mutant phenotype has brownish discolored teeth and brownish urine, both fluorescent under UV light, mutations affect housekeeping and erythroid-specific isozymes in the same way; type Massachusetts, in-frame 3 bp deletion (c.842_844delGAG = delGly281), autosomal dominant, less than 1% wild type activity; R149W (type Missouris (c.445C>T), substitution identical to human mutation but there leading to an nonsense mutation, autosomal dominant, less than 1% wild type activity)
Molecular weight: 40500 Da (erythroid enzyme, SDS-PAGE); 43000 Da (housekeeping enzyme, SDS-PAGE)
Thermal stability: 50 °C (A84T mutant houskeeping enzyme (OregonAR cat) at pH 8.0 has a prolonged half-life of 6.9 h compared to 1.9 h for the wild-type)
Cloning: expression in Escherichia coli BL21+
Purification: packed red blood cells are washed in phosphate buffered saline, lysed with buffer containing 0.1 M KHEPES, pH 7.5, 0.1% Triton X-100, 1 mM DTT, and 0.02% sodium azide, liver and spleen are diced and homogenized in buffer containing 50 mM KHEPES, pH 7.5, 150 mM KCl, 1 mM Na2EDTA, 1 mM DTT, 0.1 mM PMSF, for activity and thermostability experiments enzymes are expressed in Escherichia coli, cells are harvested and resuspended in 50 mM HEPES, pH 7.8, 0.5 M NaCl, 5 mM DTT, 330 microg/ml lysozyme, 5 microg/ml DNAse and RNAse, freeze-thawed 3times in dry-ice/ethanol, centrifuged, adjusted to pH 7.4 and 8.0 with NaOH, incubated at 37°C or 50°C for 1 h
Application: medicine (cats with naturally occurring mutant enzymes can be used as animal model for acute intermittent porphyria)
Names used: HMBS1a-synthase (housekeeping, GenBank GQ850461, isolated from liver); HMBS1b-synthase (housekeeping, truncated form, GenBank GQ850462, isolated from liver); HMBS2a-synthase (erythroid-specific, GenBank GQ850463, isolated from spleen); HMBS2b-synthase (erythroid-specific, GenBank GQ850464, isolated from spleen); hydroxymethylbilane synthase

Ulbrichova-Douderova, D.; Martasek, P. Detection of DNA variations in the polymorphic hydroxymethylbilane synthase gene by high-resolution melting analysis (2009), Anal. Biochem., 395, 41-48.
Organisms: Homo sapiens
Protein: HMBS (P08397)
Natural substrates and products: 4 porphobilinogen + H2O -> hydroxymethylbilane + 4 NH3
Function: malfunction (acute intermittent porphyria is characterized by a partial deficiency in the enzyme, the third enzyme in heme biosynthesis)
Variants: A226P (c.675delA (p.Ala226ProfsX28)); E250D (c.750A>T (p.Glu250Asp)); G24S (c.70G>A (p.Gly24Ser)); H300L (c.899_900delinsTGCCTGCATCTG (p.His300LeuFsX10)); the commonly known variations g.-64T/C (rs589925), g.3581A/G (rs17075), g.6479T/G (rs1131488), and g.7064C/A (rs1784304) are detected by the high-resolution melting method, and also the identified DNA alternations c.76C>T (p.Arg26Cys), c.77G>A (p.Arg26His), c.95G>C (p.Arg32Pro), c.176C>T (p.Thr59Ille), a complex monoallelic mutation c.[518G>A; c.610C>A] (p.[Arg173Gln;p.Gln204Lys]), c.675delA (p.Ala226ProfsX28), c.750A>T (p.Glu250Asp), c.771+1G>T (r.spl?), c.965_966insA (p.Asn322LysfsX36), and c.972_973insG (p.Arg325AlafsX33) can be identified, additionally the alterations g.2922T>G, g.3059G>A, g.3119T/G (rs1006195), c.70G>A (p.Gly24Ser), c.87+5G>T (r.spl?), c.[518G>A;c.610C>A] (p.[Arg173Gln, p.Gln204Lys]), g.7175A>G, c.899_900delinsTGCCTGCATCTG (p.His300LeuFsX10), g.7998G/A (rs1799997) are identified in 97 subjects; N322K (c.965_966insA (p.Asn322LysfsX36)); R26C (c.76C>T (p.Arg26Cys)); R325A (c.972_973insG (p.Arg325AlafsX33)); R32P (c.95G>C (p.Arg32Pro)); R73Q/Q204K (a complex monoallelic mutation c.[518G>A; c.610C>A] (p.[Arg173Gln;p.Gln204Lys])); T59I (c.176C>T (p.Thr59Ille))
Application: diagnostics (melting properties of mutant enzymes are used to diagnose acute intermittent porphyria in symptomatic and asymptomatic carriers with the high-resolution melting method)
Names used: HMBS; hydroxymethylbilane synthase

Gill, R.; Kolstoe, S.E.; Mohammed, F.; Al D-Bass, A.; Mosely, J.E.; Sarwar, M.; Cooper, J.B.; Wood, S.P.; Shoolingin-Jordan, P.M. Structure of human porphobilinogen deaminase at 2.8 A: the molecular basis of acute intermittent porphyria (2009), Biochem. J., 420, 17-25.
Organisms: Homo sapiens
Protein: HMBS (P08397)
Natural substrates and products: 4 porphobilinogen + H2O -> hydroxymethylbilane + 4 NH3
Cofactors: dipyrromethane
Specific activity: 0.002 µmol/min/mg (R167Q mutant, pH 8.0); 0.023 µmol/min/mg (wild type, pH 8.0)
Function: malfunction (mutation causes acute intermittent porphyria); metabolism (third enzyme in heme biosynthesis pathway in mammals)
Variants: R167Q (8.5% activity, reduced pH optimum from 8.0 to 6.0, accumulates long-lived intermediate complexes)
Crystal structure: vapor diffusion method, hanging drops with 20 mM Tris-HCl buffer, pH 8.2, containing 5 mM dithiothreitol and reservoir solution consisting of 0.6 M ammonium sulfate, 1.2 M lithium sulfate, 5% ethylene glycol, 50 mM sodium citrate, pH 5.6, and 50 mM dithiothreitol, diffraction data are collected at -173°C in 30% glycerol cryoprotected protein crystals
Cloning: Escherichia coli BL21(DE3) pLysS with pUHD2 plasmid
Purification: cells centrifuged, washed with 0.9 M NaCl, re-centrifuged, washed with 20 mM Tris-HCl buffer, pH 8.2, with 5 mM dithiothreitol, and 200 microM PMSF, sonication, heating to 60°C under N2 gas, cooled to 4°C, supernatant applied to a Pharmacia 50 K/30 column packed with DEAE-Sephacel anion-exchange resin, equilibrated with 50 mM Tris-HCl buffer, pH 8.2 containing 5 mM dithiothreitol, and 100 microM PMSF, elution with 0-70 mM KCl gradient, active fractions are pooled and concentrated by ultrafiltration with a PM-10 membrane, further concentrated with a Centricon YM-10 centrifugal filter and gel-filtered on a Hiload 16/60 Superdex G-75 column, equilibrated with 100 mM Tris-HCl buffer, pH 8.2, containing 5 mM dithiothreitol and 100 microM PMSF, concentrated with a Centricon YM-10, buffer-exchanged into 20 mM Tris-HCl buffer, pH 8.2, containing 5 mM dithiothreitol with a Pharmacia PD10 column
Names used: human PBGD; human porphobilinogen deaminase; hydroxymethylbilane synthase; preuroporphyrinogen synthase; uPBGD (ubiquitous PBGD, espressed in all cells); uroporphyrinogen I synthase